# RPS21
Organism: Homo sapiens
Identifier: P63220
Protein name: Small ribosomal subunit protein eS21

Regulation collected from pathway and interaction resources:
Signalling regulators without a cited paper, each activates RPS21: EIF1, EIF1AX, EIF2S2, EIF5, EIF5B, EIF6, RPS6KB1 [Wang]
E2F4 (Transcription factor E2F4) regulates transcription of RPS21 [HTRIdb; PMID 17531812]
Binding partners, no direction known: EIF3A [HINT, Wang; PMID 32680882, 32883864, 33289941, 35489072, 38287194, 38641729]; RPS11 [HINT, Wang; PMID 20951136, 35271311]; RPS15A [HINT, Wang; PMID 23636399, 25901680, 25957688, 26155016, 27665925, 28723557, 28732596, 29143818, 29875412, 31080011, 31160784, 32268098, 32680882, 32687489, 32744497, 32883864, 32908316, 32995777, 33009412, 33208940, 33289941, 33908345, 35489072, 35732735, 36259929, 36321656, 36951107, 37020024, 37733586, 37802027, 37992713, 38227611, 38287194, 38641729]; RPS17 [HINT, Wang; PMID 25901680, 27665925, 28723557, 31080011, 32268098, 33289941, 36302773]; RPS2 [HINT, Wang; PMID 23636399, 25901680, 25957688, 26155016, 27665925, 28723557, 28732596, 29143818, 29875412, 31080011, 31160784, 32268098, 32680882, 32687489, 32744497, 32883864, 32908316, 32995777, 33009412, 33208940, 33289941, 33908345, 35489072, 35732735, 36259929, 36302773, 36321656, 36951107, 37020024, 37733586, 37802027, 37992713, 38227611, 38287194, 38641729]; RPS27 [HINT, Wang; PMID 23636399, 25901680, 25957688, 26155016, 27665925, 28723557, 28732596, 29143818, 29875412, 31080011, 31160784, 32268098, 32680882, 32687489, 32744497, 32883864, 32908316, 32995777, 33009412, 33208940, 33289941, 33908345, 35489072, 35732735, 36259929, 36321656, 36951107, 37020024, 37733586, 37802027, 37992713, 38227611, 38287194, 38641729]; RPS5 [HINT, Wang; PMID 31160784]; RPS9 [HINT, Wang; PMID 25957688, 26155016, 28732596, 29143818, 29875412, 31160784, 32680882]; RPSA [BioGRID, HINT, HPRD, InnateDB, IntAct, Lit-BM-17, SPIKE, Wang; PMID 10079194, 23636399, 25901680, 25957688, 26155016, 27665925, 28723557, 28732596, 29143818, 29875412, 31080011, 31160784, 32268098, 32680882, 32687489, 32744497, 32883864, 32908316, 32995777, 33009412, 33208940, 33289941, 33908345, 33961781, 35489072, 35732735, 36259929, 36302773, 36321656, 36951107, 37020024, 37733586, 37802027, 37992713, 38227611, 38287194, 38641729, 16189514, 16169070, 26186194]

Intercellular roles and location: intracellular